MNXR165801: lipoyl amidotransferase

Reaction: N(6)-[(R)-lipoyl]-L-lysyl-[glycine-cleavage complex H protein] + L-lysyl-[lipoyl-carrier protein] = L-lysyl-[glycine-cleavage complex H protein] + N(6)-[(R)-lipoyl]-L-lysyl-[lipoyl-carrier protein]
Not balanced or not checked.
Compounds:
- N(6)-[(R)-lipoyl]-L-lysyl-[glycine-cleavage complex H protein] (MNXM1090147; rheaG:10494)
- L-lysyl-[lipoyl-carrier protein] (MNXM1090150; rheaG:10500)
- L-lysyl-[glycine-cleavage complex H protein] (MNXM1090151; rheaG:10501)
- N(6)-[(R)-lipoyl]-L-lysyl-[lipoyl-carrier protein] (MNXM1090152; rheaG:10502)
EC numbers: 2.3.1.200 (lipoyl amidotransferase)

The same reaction in each source database:
- Rhea 16413: N(6)-[(R)-lipoyl]-L-lysyl-[glycine-cleavage complex H protein] + L-lysyl-[lipoyl-carrier protein] = L-lysyl-[glycine-cleavage complex H protein] + N(6)-[(R)-lipoyl]-L-lysyl-[lipoyl-carrier protein]
